(-)-camphor biosynthesis

Organisms with evidence: not recorded in this copy
Source: MetaCyc

Steps:
1. geranyl diphosphate => (-)-bornyl-diphosphate (EC 5.5.1.22; RXN-13002)
   enzyme: (-)-bornyl diphosphate synthase, gene not recorded; cofactors: Mg2+
2. (-)-bornyl-diphosphate + H2O => (-)-borneol + diphosphate (EC 3.1.3.-; RXN-13047)
   enzyme: (-)-bornyl diphosphate hydrolase, gene not recorded
3. (-)-borneol + NAD+ => (-)-camphor + NADH + H+ (EC 1.1.1.227; --BORNEOL-DEHYDROGENASE-RXN)
   enzyme: (-)-borneol dehydrogenase, gene not recorded

Identifier: PWY-6991
Synonyms: (S)-camphor biosynthesis
Pathway class: Camphor Biosynthesis
Linked pathways: geranyl diphosphate -> geranyl diphosphate biosynthesis
Expected taxonomic range: Viridiplantae
Expected taxonomic range: Viridiplantae
